Limk1 (LIM domain kinase 1)
Rattus norvegicus, PhosphoSitePlus kinase-substrate dataset

Notation: residue and position, then seven residues on each side, with modifiable residues in lower case

Substrates (1):
- Cfl1 (cofilin 1): S3 _____MAsGVAVsDG (in vivo and in vitro); S3 _____MAsGVAVsDG (in vivo and in vitro, human kinase)
